A KEGG module

## Reaction steps
Step 1: L-Histidine => Hercynine. L-Histidine + 3 S-Adenosyl-L-methionine + H+ <=> Hercynine + 3 S-Adenosyl-L-homocysteine (R01169, EC 2.1.1.44); catalysed by L-histidine Nalpha-methyltransferase (egtD, K18911).
Step 2: Hercynine => Ergothioneine. Hercynine + [Protein]-S-sulfanyl-L-cysteine <=> Ergothioneine + [Protein]-L-cysteine (R13641, EC 2.8.1.-); catalysed by hercynine sulfurtransferase (eanB, K28982).

## Required orthologs, block by block
Step 1: L-histidine Nalpha-methyltransferase (egtD, K18911)
Step 2: hercynine sulfurtransferase (eanB, K28982)

## Logical definition
K18911 K28982

## Organisms with the complete set
  17 genomes: Bacteria 11, Archaea 6
  Including Anaerohalosphaera lusitana, Salinivirga cyanobacteriivorans, Salinimicrobium tongyeongense, Salinimicrobium sp. 3283s, Chlorobium phaeobacteroides BS1, Chlorobium limicola

Name of this module: Ergothioneine anaerobic biosynthesis, histidine => ergothioneine
KEGG module M01063
Class: Pathway modules > Amino acid metabolism > Histidine metabolism

## Pathways
  Histidine metabolism (map00340)
  Metabolic pathways (map01100)
  Biosynthesis of secondary metabolites (map01110)

## References
  Burn R et al. Anaerobic Origin of Ergothioneine. Angew Chem Int Ed Engl 56:12508-12511 (2017) doi:10.1002/anie.201705932
  Liang L et al. Ergothioneine biosynthesis: The present state and future prospect. Synth Syst Biotechnol 10:314-325 (2025) doi:10.1016/j.synbio.2024.10.008
